MRPL10 (SGD:S000005228)
GO-CAM causal activity model. Organism: Saccharomyces cerevisiae S288C.

Annotated activities:
- MRPL10 acts in mitochondrial translation [PMID 9151978]
- MRPL10 has structural constituent of ribosome [PMID 9151978]
Other statements:
- MRPL10 (located in mitochondrion) [PMID 24769239]
- MRPL10 (part of mitochondrial large ribosomal subunit) [PMID 9151978]